Reaction: delta-tocotrienol (MNXM1369786) = 6-geranylgeranyl-2-methylbenzene-1,4-diol (MNXM35262)
Mass and charge balanced.
Compounds:
- delta-tocotrienol (MNXM1369786; chebi:33276), C27H40O2, charge 0, SMILES CC(C)=CCC/C(C)=C/CC/C(C)=C/CC[C@]1(C)CCC2=CC(O)=CC(C)=C2O1
- 6-geranylgeranyl-2-methylbenzene-1,4-diol (MNXM35262; chebi:75411), C27H40O2, charge 0, SMILES CC(C)=CCC/C(C)=C/CC/C(C)=C/CC/C(C)=C/CC1=CC(O)=CC(C)=C1O

The same reaction in each source database:
- KEGG: delta-Tocotrienol <=> 6-Geranylgeranyl-2-methylbenzene-1,4-diol
- MetaCyc: delta-tocotrienol <= 2-methyl-6-geranylgeranyl-1,4-benzoquinol
- Rhea: delta-tocotrienol = 6-geranylgeranyl-2-methylbenzene-1,4-diol
- ModelSEED: delta-Tocotrienol = 2-methyl-6-geranylgeranyl-1,4-benzoquinol

Names: delta-tocotrienol lyase (decyclizing); tocopherol cyclase
EC numbers: 5.5.1.24 (tocopherol cyclase)
Source identifiers: KEGG R10623, MetaCyc RXN-14921, Rhea 38015, ModelSEED rxn40371
MetaNetX MNXR113947
